2-(S-Glutathionyl)acetyl glutathione
KEGG compound C14863

Properties:
Formula: C22H34N6O13S2
Exact mass: 654.1625
Mol weight: 654.67

Reactions:
2-(S-Glutathionyl)acetyl chloride + Glutathione <=> 2-(S-Glutathionyl)acetyl glutathione + Hydrochloric acid (R07094, EC 2.5.1.18)
2-(S-Glutathionyl)acetyl glutathione + H2O <=> 2-S-Glutathionyl acetate + Glutathione (R07124)

Pathways:
Metabolism of xenobiotics by cytochrome P450 (map00980)

Cross-references:
PubChem: 17395861
ChEBI: 34254
NIKKAJI: J2.789.599I
